MNXR148466: alkylglycerone kinase

Reaction: ATP + an O-alkylglycerone = ADP + a 1-alkyl-glycerone 3-phosphate
Not balanced or not checked.
Compounds:
- ATP (MNXM3; chebi:30616), C10H12N5O13P3, charge -4, SMILES NC1=NC=NC2=C1N=CN2[C@@H]1O[C@H](COP(=O)([O-])OP(=O)([O-])OP(=O)([O-])[O-])[C@@H](O)[C@H]1O
- an O-alkylglycerone (MNXM736813; metacycM:O-ALKYLGLYCERONE), C4H7O3*, charge 0, SMILES [*]COCC(=O)CO
- ADP (MNXM40333; chebi:456216), C10H12N5O10P2, charge -3, SMILES NC1=NC=NC2=C1N=CN2[C@@H]1O[C@H](COP(=O)([O-])OP(=O)([O-])[O-])[C@@H](O)[C@H]1O
- a 1-alkyl-glycerone 3-phosphate (MNXM741069; metacycM:1-ALKYL-GLYCERONE-3-PHOSPHATE), C4H6O6P*, charge -2, SMILES [*]COCC(=O)COP(=O)([O-])[O-]
EC numbers: 2.7.1.84 (alkylglycerone kinase)

The same reaction in each source database:
- MetaCyc ALKYLGLYCERONE-KINASE-RXN: an O-alkylglycerone + ATP = a 1-alkyl-glycerone 3-phosphate + ADP + H+
